Relations of Homo sapiens FGB in PathBank, through Pathway Commons
Pathway Commons derived these pairs by rule from the database's reactions. Any PMIDs belong to those reactions, and may not test the pair.

FGB has its state changed by F2 [PMID 1930190, 2384594, 2742826, 9459334, 9469622, 11833835 and 2 more]; PLG.